chrysosplenetin
Homo sapiens, Comparative Toxicogenomics Database, MeSH C570121

Chrysosplenetin results in decreased activity of protein:
- CYP2C19 (PMID 29753067)

Chrysosplenetin affects the activity of protein:
- CYP3A4 (PMID 29753067)

Effects on cell and tissue processes:
- chrysosplenetin results in increased mitotic spindle checkpoint signaling, in Mammary Glands, Human, Cell Line, Tumor (PMID 26115782)
- chrysosplenetin results in increased negative regulation of microtubule polymerization, in Mammary Glands, Human, Cell Line, Tumor (PMID 26115782)
- chrysosplenetin results in increased positive regulation of cell death, in Mammary Glands, Human, Cell Line, Tumor (PMID 26115782)
